RIM8 (SGD:S000003013)
GO-CAM causal activity model. Organism: Saccharomyces cerevisiae S288C.

Annotated activities:
- RIM8 has no recorded molecular function [GO_REF:0000015]
- RIM8 acts in ubiquitin-dependent endocytosis (part of cellular response to amino acid stimulus; input NRT1) [PMID 31658248]
- RIM8 acts in ubiquitin-dependent endocytosis (part of cellular response to amino acid stimulus; input THI72) [PMID 31658248]
Other statements:
- RIM8 (located in cytoplasmic side of plasma membrane) [PMID 20028738]
- RIM8 (located in cytosol) [PMID 26928762]